Pathway figure: T cell coinhibition in prostate cancer: new immune evasion pathways and emerging therapeutics
Paper: T cell coinhibition in prostate cancer: new immune evasion pathways and emerging therapeutics. Yael S Barach, et al. Trends Mol Med. ;17(1):47-55. PMC3039708, Figure 2
Automatic matches of the figure's words to Homo sapiens gene names (unchecked): PTEN, MYD88, TRAF6, STAT1, MTOR

Caption: The PD-L1 promoter has binding sites for transcription factors IRF-1 and NF-κB, so IFN-γ-mediated signaling through the JAK/STAT-1/IRF-1 pathway and TLR ligand-mediated signaling through the MEK/ERK/NF-κB pathway can upregulate PD-L1 gene transcription. Signaling through the PI3K/Akt/mTOR pathway, usually inhibited by PTEN, can activate S6K1, which regulates the 5′ UTR of PD-L1. This results in recruitment of PD-L1 transcripts to polysomes and associated PD-L1 translation. By contrast, miR-513, which can be inhibited by IFN-γ signaling, prevents PD-L1 translation by binding to the PD-L1 3′ UTR. B7-H3 expression can also be enhanced by IFN-γ signaling, perhaps through blocking miR-29, which otherwise represses B7-H3 translation. It seems that different types of cells use overlapping yet divergent pathways to regulate the expression of PD-L1 and B7-H3.
